Rap1b (MGI:MGI:894315)
GO-CAM causal activity model. Organism: Mus musculus.

Annotated activities:
- Rap1b acts causally upstream of or within positive regulation of ERK1 and ERK2 cascade [genetic interaction: PMID 23616533]
- Rap1b acts causally upstream of or within cell population proliferation [physical interaction: PMID 14712229]
- Rap1b acts causally upstream of or within small GTPase-mediated signal transduction [direct assay: PMID 14712229]
- Rap1b acts causally upstream of or within negative regulation of calcium ion-dependent exocytosis [genetic interaction: PMID 23616533]
- Rap1b acts causally upstream of or within negative regulation of synaptic vesicle exocytosis [genetic interaction: PMID 23616533]
- Rap1b has protein binding; input Raf1 [physical interaction: PMID 14712229]
- Rap1b has protein-containing complex binding [sequence orthology: PMID 23209302]